Organism: Homo sapiens

Regulation collected from pathway and interaction resources:
1. Binding partners, no direction known: H2AC16 [HINT, Lit-BM-17; PMID 25281266]; H4C6 [HINT, Lit-BM-17; PMID 25281266]; ING5 [HINT, HuRI; PMID 18794358, 33961781]

Intercellular roles and location: intracellular, receptor

Target: BRPF1
Identifier: P55201
Protein name: Peregrin